A pathway curated in 10 organisms.

Members:
- mRNA-capping enzyme (EC 3.6.1.74, 2.7.7.50, 2.1.1.56), 5 proteins: a 5'-end triphospho-ribonucleoside in mRNA + H2O = a 5'-end diphospho-ribonucleoside in mRNA + phosphate + H(+); a 5'-end diphospho-ribonucleoside in mRNA + GTP + H(+) = a 5'-end (5'-triphosphoguanosine)-ribonucleoside in mRNA + diphosphate; a 5'-end (5'-triphosphoguanosine)-ribonucleoside in mRNA + S-adenosyl-L-methionine = a 5'-end (N(7)-methyl 5'-triphosphoguanosine)-ribonucleoside in mRNA + S-adenosyl-L-homocysteine
- Putative mRNA-capping enzyme P5 (EC 2.7.7.50), 4 proteins: a 5'-end diphospho-ribonucleoside in mRNA + GTP + H(+) = a 5'-end (5'-triphosphoguanosine)-ribonucleoside in mRNA + diphosphate
- Probable mRNA-capping enzyme (EC 3.6.1.74, 2.7.7.50, 2.1.1.56), 1 protein: a 5'-end triphospho-ribonucleoside in mRNA + H2O = a 5'-end diphospho-ribonucleoside in mRNA + phosphate + H(+); a 5'-end diphospho-ribonucleoside in mRNA + GTP + H(+) = a 5'-end (5'-triphosphoguanosine)-ribonucleoside in mRNA + diphosphate; a 5'-end (5'-triphosphoguanosine)-ribonucleoside in mRNA + S-adenosyl-L-methionine = a 5'-end (N(7)-methyl 5'-triphosphoguanosine)-ribonucleoside in mRNA + S-adenosyl-L-homocysteine

Pathway: mRNA capping (mrna processing).
